# ansR regulon

Organism: Bacillus subtilis subsp. subtilis str. 168
Source: Abasy Atlas

Repressed targets (5):
- ansA (BSU23580), L-asparaginase 1: weak evidence
- ansR (BSU23590), XRE family transcriptional regulator: weak evidence
- ansB (BSU23570), L-aspartase (aspartate ammonia lyase): weak evidence
- mleN (BSU23560), malate-2H(+)/Na(+)-lactate antiporter: weak evidence
- yqkJ (BSU23550), catabolic NAD-dependent malic enzyme (conversion of malate into pyruvate): weak evidence

Regulator gene: BSU23590, transcriptional regulator of ansAB (Xre family)
